A mathematical model

Component Glc_out
  d(Glc_out)/dtime = delta_Glc_out_rxn8
Component Glc_in
  d(Glc_in)/dtime = delta_Glc_in_rxn8 + delta_Glc_in_rxn4
Component G6P
  values: G6P = 2.45 millimolar
  d(G6P)/dtime = delta_G6P_rxn4 + delta_G6P_rxn1 + delta_G6P_rxn15 + delta_G6P_rxn14
Component F6P
  values: F6P = 0.62 millimolar
  d(F6P)/dtime = delta_F6P_rxn13 + delta_F6P_rxn1
Component F16bP2
  values: F16bP2 = 5.51 millimolar
  d(F16bP2)/dtime = delta_F16bP2_rxn13 + delta_F16bP2_rxn9
Component Trio_P
  Trio_P = GraP + glycerone_phosphate
Component glycerone_phosphate
  values: glycerone_phosphate = 0.81 millimolar
  d(glycerone_phosphate)/dtime = delta_glycerone_phosphate_rxn9 + delta_glycerone_phosphate_rxn18 + delta_glycerone_phosphate_rxn16
Component GraP
  values: GraP = 0.81 millimolar
  d(GraP)/dtime = delta_GraP_rxn9 + delta_GraP_rxn18 + delta_GraP_rxn5
Component BPG
  d(BPG)/dtime = delta_BPG_rxn5 + delta_BPG_rxn6
Component three_GriP
  values: three_GriP = 0.9 millimolar
  d(three_GriP)/dtime = delta_three_GriP_rxn2 + delta_three_GriP_rxn6
Component two_GriP
  values: two_GriP = 0.12 millimolar
  d(two_GriP)/dtime = delta_two_GriP_rxn2 + delta_two_GriP_rxn3
Component PEP
  values: PEP = 0.07 millimolar
  d(PEP)/dtime = delta_PEP_rxn3 + delta_PEP_rxn7
Component PYR
  values: PYR = 1.85 millimolar
  d(PYR)/dtime = delta_PYR_rxn7 + delta_PYR_rxn10
Component AcAld
  values: AcAld = 0.17 millimolar
  d(AcAld)/dtime = delta_AcAld_rxn11 + delta_AcAld_rxn10 + delta_AcAld_rxn17
Component ADP
  values: ADP = 1.32 millimolar
  d(ADP)/dtime = delta_ADP_rxn4 + delta_ADP_rxn14 + delta_ADP_rxn15 + delta_ADP_rxn13 + delta_ADP_rxn6 + delta_ADP_rxn7 + delta_ADP_rxn12 + delta_ADP_rxn17 + delta_ADP_rxn19
Component ATP
  values: ATP = 1.32 millimolar
  d(ATP)/dtime = delta_ATP_rxn4 + delta_ATP_rxn14 + delta_ATP_rxn15 + delta_ATP_rxn13 + delta_ATP_rxn6 + delta_ATP_rxn7 + delta_ATP_rxn12 + delta_ATP_rxn17 + delta_ATP_rxn19
Component AMP
  values: AMP = 0.25 millimolar
  d(AMP)/dtime = delta_AMP_rxn19
Component ethanol
  d(ethanol)/dtime = delta_ethanol_rxn11
Component glycerol
  d(glycerol)/dtime = delta_glycerol_rxn16
Component glycogen
  d(glycogen)/dtime = delta_glycogen_rxn14
Component trehalose
  d(trehalose)/dtime = delta_trehalose_rxn15
Component succinate
  d(succinate)/dtime = delta_succinate_rxn17
Component P
  P = 2 * ATP + ADP
Component NADH
  values: NADH = 0.39 millimolar
  d(NADH)/dtime = delta_NADH_rxn5 + delta_NADH_rxn11 + delta_NADH_rxn17 + delta_NADH_rxn16
Component NAD
  values: NAD = 1.2 millimolar
  d(NAD)/dtime = delta_NAD_rxn5 + delta_NAD_rxn11 + delta_NAD_rxn17 + delta_NAD_rxn16
Component CO2
  d(CO2)/dtime = delta_CO2_rxn10
Component reaction1
  values: K_G6P = 1.4 millimolar, K_F6P = 0.3 millimolar, Keq_PGI = 0.314, V_max = 1.26 flux
  rate = V_max * G6P / K_G6P * (1 - F6P / G6P / Keq_PGI) / (1 + G6P / K_G6P + F6P / K_F6P)
  reaction: G6P (reactant), F6P (product), PGI (catalyst), rate (rate)
Component reaction2
  values: K_three_GriP = 1.2 millimolar, K_two_GriP = 0.1 millimolar, Keq_PGM = 0.19, V_max = 9.4 flux
  rate = V_max * three_GriP / K_three_GriP * (1 - two_GriP / three_GriP / Keq_PGM) / (1 + three_GriP / K_three_GriP + two_GriP / K_two_GriP)
  reaction: three_GriP (reactant), two_GriP (product), PGM (catalyst), rate (rate)
Component reaction3
  values: K_two_GriP = 0.04 millimolar, K_PEP = 0.5 millimolar, Keq_ENO = 6.7, V_max = 1.35 flux
  rate = V_max * two_GriP / K_two_GriP * (1 - PEP / two_GriP / Keq_ENO) / (1 + two_GriP / K_two_GriP + PEP / K_PEP)
  reaction: two_GriP (reactant), PEP (product), ENO (catalyst), rate (rate)
Component reaction4
  values: K_Glc_in = 0.08 millimolar, K_G6P = 30 millimolar, K_ATP = 0.15 millimolar, K_ADP = 0.23 millimolar, Keq_HK = 3800, V_max = 0.84 flux
  rate = V_max * Glc_in * ATP / (K_Glc_in * K_ATP) * (1 - G6P * ADP / (Glc_in * ATP) / Keq_HK) / ((1 + Glc_in / K_Glc_in + G6P / K_G6P) * (1 + ATP / K_ATP + ADP / K_ADP))
  reaction: Glc_in (reactant), ATP (reactant), ADP (product), G6P (product), HK (catalyst), rate (rate)
Component reaction5
  values: K_GraP = 0.21 millimolar, K_BPG = 0.0098 millimolar, K_NAD = 0.09 millimolar, K_NADH = 0.06 millimolar, Keq_GraPDH = 0.0056, V_max = 0.181 flux
  rate = V_max * GraP * NAD / (K_GraP * K_NAD) * (1 - BPG * NADH / (GraP * NAD) / Keq_GraPDH) / ((1 + GraP / K_GraP + BPG / K_BPG) * (1 + NAD / K_NAD + NADH / K_NADH))
  reaction: GraP (reactant), NAD (reactant), NADH (product), BPG (product), GraPDH (catalyst), rate (rate)
Component reaction6
  values: K_BPG = 0.003 millimolar, K_three_GriP = 0.53 millimolar, K_ADP = 0.2 millimolar, K_ATP = 0.3 millimolar, Keq_PGK = 3200, V_max = 4.8 flux
  rate = V_max * BPG * ADP / (K_BPG * K_ADP) * (1 - three_GriP * ATP / (BPG * ADP) / Keq_PGK) / ((1 + BPG / K_BPG + three_GriP / K_three_GriP) * (1 + ADP / K_ADP + ATP / K_ATP))
  reaction: BPG (reactant), ADP (reactant), ATP (product), three_GriP (product), PGK (catalyst), rate (rate)
Component reaction7
  values: K_PEP = 0.14 millimolar, K_PYR = 21 millimolar, K_ADP = 0.53 millimolar, K_ATP = 1.5 millimolar, Keq_PYK = 6500, V_max = 4.05 flux
  rate = V_max * PEP * ADP / (K_PEP * K_ADP) * (1 - PYR * ATP / (PEP * ADP) / Keq_PYK) / ((1 + PEP / K_PEP + PYR / K_PYR) * (1 + ADP / K_ADP + ATP / K_ATP))
  reaction: PEP (reactant), ADP (reactant), ATP (product), PYR (product), PYK (catalyst), rate (rate)
Component reaction8
  values: Ki = 2 millimolar, K_Glc = 1.19 millimolar, V_max = 0.36 flux
  rate = V_max * (Glc_out - Glc_in) / K_Glc / (1 + Glc_out / K_Glc + Glc_in / K_Glc + Ki * Glc_out / K_Glc * Glc_in / K_Glc)
  reaction: Glc_out (reactant), Glc_in (product), HXT (activator), rate (rate)
Component reaction9
  values: K_F16bP2 = 0.3 millimolar, K_GraP = 2 millimolar, Ki_GraP = 10 millimolar, K_glycerone_phosphate = 2.4 millimolar, Keq_ALD = 0.069, V_max = 1.19 flux
  rate = V_max * F16bP2 / K_F16bP2 * (1 - glycerone_phosphate * GraP / F16bP2 / Keq_ALD) / (1 + F16bP2 / K_F16bP2 + glycerone_phosphate / K_glycerone_phosphate + GraP / K_GraP + F16bP2 * GraP / (K_F16bP2 * Ki_GraP) + glycerone_phosphate * GraP / (K_glycerone_phosphate * K_GraP))
  reaction: F16bP2 (reactant), GraP (product), glycerone_phosphate (product), ALD (catalyst), rate (rate)
Component reaction10
  values: nH = 1.9 millimolar, K_0_5 = 4.3 millimolar, V_max = 0.65 flux
  rate = V_max * (PYR / K_0_5)^nH / (1 + (PYR / K_0_5)^nH)
  reaction: PYR (reactant), AcAld (product), CO2 (product), PDC (catalyst), rate (rate)
Component reaction11
  values: K_NAD = 0.17 millimolar, K_NADH = 0.11 millimolar, K_AcAld = 1.11 millimolar, K_ethanol = 17 millimolar, Ki_NADH = 0.031 millimolar, Ki_AcAld = 1.1 millimolar, Ki_ethanol = 90 millimolar, Keq_ADH = 2.21 millimolar, V_max = 3 flux
  rate = (V_max * ethanol * NAD / (Ki_ethanol * K_NAD) - V_max * AcAld * NADH / (K_AcAld * Ki_NADH)) / (1 + ethanol / Ki_ethanol + K_ethanol * NAD / (Ki_ethanol * K_NAD) + K_NADH * AcAld / (K_AcAld * Ki_NADH) + NADH / Ki_NADH + ethanol * NAD / (Ki_ethanol * K_NAD) + K_NADH * ethanol * AcAld / (Ki_ethanol * K_AcAld * Ki_NADH) + K_ethanol * NAD * NADH / (Ki_ethanol * K_NAD * Ki_NADH) + AcAld * NADH / (K_AcAld * Ki_NADH) + ethanol * NAD * AcAld / (Ki_ethanol * K_NAD * Ki_AcAld) + NAD * AcAld * NADH / (Ki_ethanol * K_NAD * Ki_NADH))
  reaction: AcAld (reactant), NADH (reactant), NAD (product), ethanol (product), ADH (catalyst), rate (rate)
Component reaction12
  rate = k_ATPase * ATP
  reaction: ATP (reactant), ADP (product), ATPase (catalyst), rate (rate)
Component reaction13
  values: K_F26bP2 = 0.000682 millimolar, K_F16bP2 = 0.111 millimolar, K_F6P = 0.18 millimolar, K_ATP = 0.65 millimolar, K_AMP = 0.0995 millimolar, KR_ATP = 2.7 millimolar, KR_F6P = 0.1 millimolar, Ci_ATP = 100, Ci_AMP = 0.0845, Ci_F26bP2 = 0.0174, Ci_F16bP2 = 0.397, cATP = 3 millimolar, V_max = 0.68 flux, Lo = 0.66 millimolar, gR = 5.12 millimolar
  rate = V_max * gR * lamda_1 * lamda_2 * R / (R^2 + L * T^2)
  lamda_1 = F6P / KR_F6P
  lamda_2 = ATP / KR_ATP
  R = 1 + lamda_1 * lamda_2 + gR * lamda_1 * lamda_2
  T = 1 + cATP * lamda_2
  L = Lo * ((1 + Ci_ATP * ATP / K_ATP) / (1 + ATP / K_ATP))^2 * ((1 + Ci_AMP * AMP / K_AMP) / (1 + AMP / K_AMP))^2 * (1 + Ci_F26bP2 * F26bP2 / K_F26bP2 + Ci_F16bP2 * F16bP2 / K_F16bP2) / (1 + F26bP2 / K_F26bP2 + F16bP2 / K_F16bP2)
  reaction: F6P (reactant), ATP (reactant), ADP (product), F16bP2 (product), PFK (catalyst), rate (rate)
Component reaction14
  rate = V_max * G6P * ATP / (K_G6P * K_ATP) * (1 - glycogen * ADP / (G6P * ATP) / Keq_G3PDH) / ((1 + G6P / K_G6P + glycogen / K_glycogen) * (1 + ATP / K_ATP + ADP / K_ADP))
  reaction: G6P (reactant), ATP (reactant), glycogen (product), ADP (product), G3PDH (catalyst), rate (rate)
Component reaction15
  rate = V_max * G6P * ATP / (K_G6P * K_ATP) * (1 - trehalose * ADP / (G6P * ATP) / Keq_G3PDH) / ((1 + G6P / K_G6P + trehalose / K_trehalose) * (1 + ATP / K_ATP + ADP / K_ADP))
  reaction: G6P (reactant), ATP (reactant), trehalose (product), ADP (product), G3PDH (catalyst), rate (rate)
Component reaction16
  values: K_glycerone_phosphate = 0.18 millimolar, K_glycerol = 0.119 millimolar, K_NADH = 0.18 millimolar, K_NAD = 0.119 millimolar, Keq_G3PDH = 0.45, V_max = 0.88 flux
  rate = V_max * glycerone_phosphate * NADH / (K_glycerone_phosphate * K_NADH) * (1 - glycerol * NAD / (glycerone_phosphate * NADH) / Keq_G3PDH) / ((1 + glycerone_phosphate / K_glycerone_phosphate + glycerol / K_glycerol) * (1 + NADH / K_NADH + NAD / K_NAD))
  reaction: glycerone_phosphate (reactant), NADH (reactant), glycerol (product), NAD (product), G3PDH (catalyst), rate (rate)
Component reaction17
  rate = k_succinate * AcAld
  reaction: AcAld (reactant), NAD (reactant), ATP (reactant), ADP (product), NADH (product), succinate (product), rate (rate)
Component reaction18
  values: K_glycerone_phosphate = 0.18 millimolar, K_GraP = 0.119 millimolar, Keq_TPI = 0.45, V_max = 0.88 flux
  rate = V_max * glycerone_phosphate / K_glycerone_phosphate * (1 - GraP / glycerone_phosphate / Keq_TPI) / (1 + glycerone_phosphate / K_glycerone_phosphate + GraP / K_GraP)
  reaction: glycerone_phosphate (reactant), GraP (product), TPI (catalyst), rate (rate)
Component reaction19
  values: K_ATP = 0.119 millimolar, K_ADP = 0.18 millimolar, K_AMP = 0.119 millimolar, Keq_AK = 0.45, V_max = 0.88 flux
  rate = V_max * ADP^2 / K_ADP * (1 - ATP * AMP / ADP^2 / Keq_AK) / ((1 + ADP / K_ADP + ATP / K_ATP) * (1 + ADP / K_ADP + AMP / K_AMP))
  Keq_AK = AMP * ATP / ADP^2
  reaction: ADP (reactant), ATP (product), AMP (product), AK (catalyst), rate (rate)

This is Understanding Yeast Glycolysis in Terms of the in vitro Kinetics of the Constituent Enzymes (CellML model).

Publication: PMID 10951190

This is the original unchecked version of the model imported from the previous CellML model repository, 24-Jan-2006.
In April 2003 the human genome sequence was completed. One of the greatest challenges currently facing biologists is the elucidation of the molecular function of the proteins encoded by the genes. Traditionally, the approach has been to isolate these proteins and then characterise them in vitro. More recently, scientists have begun to question whether this will generate an accurate picture of how these proteins behave within a functional cell (in vivo). It is highly likely that the environment within a living cell is very different from the conditions within a test tube. Interacting metabolites, intracellular compartmentation, and enzyme concentrations are all likely to differ. The question to be asked is whether these differences between in vitro and in vivo conditions seriously affect scientists' understanding of the functional behaviour of the living cell.
The paper described here by Teusink et al. (2000) asks the question: can the behaviour of biochemical pathways be described by simply combining the properties of the components in isolation? In other words, can the in vivo behaviour of yeast glycolysis be understood in terms of the in vitro kinetic properties of the constituent enzymes? Based on in vitro, experimentally determined enzyme kinetics data, they developed a mathematical model of the glycolysis pathway in the yeast Saccharomyces cerevisiae. The simulation results from this model were then compared with recorded fluxes and metabolite levels in living cells under similar conditions. They employed mathematical modelling to test whether knowledge of the in vitro kinetic properties of the glycolytic enzymes allows a good understanding of the overall pathway behaviour in vivo.
The model includes most enzymes in the glycolysis pathway (see below). A set of ordinary differential equations was used to represent the time-dependence of the metabolite concentrations. Reversible Michaelis-Menten and irreversible Hill kinetics were amongst the types of enzymes kinetics included in the model equations.
The complete original paper reference is cited below:
Can yeast glycolysis be understood in terms of in vitro kinetics of the constituent enzymes? Testing biochemistry, Bas Teusink, Jutta Passarge, Corinne A. Reijenga, Eugenia Esgalhado, Coen C. van der Weijden, Mike Schepper, Michael C. Walsh, Barbara M. Bakker, Karel van Dam, Hans V. Westerhoff, and Jacky L. Snoep, 2000, European Journal of Biochemistry , 267, 5313-5329. Full text and PDF versions of the article are available to journal subscribers.) PubMed ID: 10951190
Model simulations revealed that the orginal question posed does not have a simple answer. For half of the enzymes studied, the in vitro kinetics did describe the in vivo activity. However, the other half of the enzymes analysed, they were larger deviations between their in vitro and in vivo characteristics.